Receptor-interacting serine/threonine-protein kinase 1 (gene RIPK1, UniProt Q13546, HMDBP09499, locus 6p25.2); also called Cell death protein RIP, RIP-1, Receptor-interacting protein 1, Serine/threonine-protein kinase RIP

Organism: Homo sapiens
Type: enzyme
EC: 2.7.11.1
Location: Cytoplasm
General function: Involved in protein binding
Specific function: Essential adapter molecule for the activation of NF- kappa-B. Following different upstream signals (binding of inflammatory cytokines, stimulation of pathogen recognition receptors, or DNA damage), particular RIPK1-containing complexes are formed, initiating a limited number of cellular responses. Upon TNFA stimulation RIPK1 is recruited to a TRADD-TRAF complex initiated by TNFR1 trimerization. There, it is ubiquitinated via 'Lys-63'-link chains, inducing its association with the IKK complex, and its activation through NEMO binding of polyubiquitin chains
Domains: Pkinase_Tyr (PF07714), Death (PF00531)

Associated metabolites
Adenosine triphosphate; ADP

Gene Ontology
Function: catalytic activity; protein kinase activity; protein serine/threonine kinase activity; protein binding; atp binding; adenyl ribonucleotide binding; adenyl nucleotide binding; purine nucleoside binding; nucleoside binding; kinase activity; transferase activity, transferring phosphorus-containing groups; transferase activity; binding
Process: protein amino acid phosphorylation; phosphorylation; phosphate metabolic process; phosphorus metabolic process; signal transduction; regulation of cellular process; cellular metabolic process; regulation of biological process; biological regulation; metabolic process

References
PMID 14574404, PMID 14702039, PMID 15489334, PMID 18669648, PMID 15144186, PMID 17344846, PMID 10358032, PMID 10356400, PMID 17449468, PMID 11116146, PMID 7538908, PMID 8612133, PMID 10521396, PMID 10409763, PMID 9927690, PMID 11854271, PMID 14754897, PMID 15258597, PMID 16127453, PMID 16603398, PMID 17301840